A KEGG ortholog group

Name of this ortholog: minimal PKS chain-length factor (CLF/KS beta)
KEGG ortholog K14668
Symbol: whiEIV
EC: 2.3.1.-
